ipecoside beta-D-glucosidase
KEGG ortholog K22092
Symbol: GLU1
EC: 3.2.1.220

Reactions catalysed:
* 6-O-Methyldeacetylisoipecoside + H2O <=> D-Glucose + 6-O-Methyl-N-deacetylisoipecoside aglycon (R11682)
* Ipecoside + H2O <=> Ipecoside aglycone + D-Glucose (R13191)

Pathways:
* Isoquinoline alkaloid biosynthesis (map00950)
* Biosynthesis of secondary metabolites (map01110)

Functional classification:
* Enzymes > 3. Hydrolases > 3.2  Glycosylases > 3.2.1  Glycosidases, i.e. enzymes that hydrolyse O- and S-glycosyl compounds > 3.2.1.220  ipecoside beta-D-glucosidase

References:
* Nomura T et al. The new beta-D-glucosidase in terpenoid-isoquinoline alkaloid biosynthesis in Psychotria ipecacuanha. J Biol Chem 283:34650-9 (2008) doi:10.1074/jbc.M806953200
